Pathway figure: Module style view of JA signalling network (directed graph) node (square box) with catalysis (red color), and physical stimulation (black color)
Paper: Modeling of the jasmonate signaling pathway in Arabidopsis thaliana with respect to pathophysiology of Alternaria blight in Brassica. Rajesh Kumar Pathak, et al. Sci Rep. 2017;7:16790. PMC5711873, F6
